EC 1.1.5.2: glucose 1-dehydrogenase (PQQ, quinone) (BRENDA) (part 7 of 8)

Subunits:
- 3D-model prediction for wild-type and mutant isozyme PQQGDH-B; Escherichia coli [Sode 2002]
- redox-related structural changes, overview; Acinetobacter calcoaceticus [Oubrie 2003]
- the monomeric enzyme is not active, 3D models of wild-type and mutant enzymes; Acinetobacter calcoaceticus [Tanaka 2005]
- x * 55000, soluble enzyme SDS-PAGE; Acinetobacter calcoaceticus [Matsushita 1989b, Matsushita 1989c]
- x * 65000, recombinant cytochrome c-fusion protein, SDS-PAGE; Acinetobacter calcoaceticus [Okuda 2004]
- x * 83000, soluble enzyme, SDS-PAGE; Acinetobacter calcoaceticus [Matsushita 1989b]
- x * 86000, SDS-PAGE; Gluconacetobacter diazotrophicus [Sara-Paez 2015]
- x * 86389, mass spectrometry; Gluconacetobacter diazotrophicus [Sara-Paez 2015]
- x * 87000, SDS-PAGE; Arthrobacter globiformis [Xue 2015]
- x * 87067, calculated from amino acid sequence; Arthrobacter globiformis [Xue 2015]
- x * 89000, recombinant Strep-tagged enzyme, SDS-PAGE; Gluconobacter oxydans [Meyer 2013]
- dimer; Acinetobacter calcoaceticus, Escherichia coli [Matsushita 1989b, Igarashi 2003]
- dimer ((alpha)2, functional subunit composition, domain and overall structure analysis); Acinetobacter calcoaceticus [Yamada 2003]
- dimer (2 * 48000, SDS-PAGE); Acinetobacter calcoaceticus [Dokter 1986]
- dimer (2 * 50000, SDS-PAGE); Acinetobacter calcoaceticus [Reddy 2004, Igarashi 2004b]
- dimer (2 * 50000, deglycosylated recombinant isozyme PQQGDH-B, SDS-PAGE); Acinetobacter calcoaceticus [Yoshida 2002]
- dimer (2 * 54000, SDS-PAGE); Acinetobacter calcoaceticus [Geiger 1986]
- dimer (apo-GDH can be fully reconstituted in the dimeric holoform in the presence of pyrroloquinoline quinone and Ca2+); Acinetobacter calcoaceticus [Durand 2011]
- dimer (structure analysis, 6-blade beta-propeller protein with each blade consisting of a 4-stranded anti-parallel beta-sheet); Acinetobacter calcoaceticus [Tanaka 2005]
- homodimer; Acinetobacter calcoaceticus [Duine 2016]
- homodimer (2 * 37000, SDS-PAGE); Thermus thermophilus [Kim 2016]
- homodimer (2 * 50000); Acinetobacter calcoaceticus [Ikebukuro 2007b]
- homodimer (2 * 50000 Da); Acinetobacter calcoaceticus [Hamamatsu 2006]
- homodimer (2 * 50000, SDS-PAGE); Acinetobacter calcoaceticus [Yu 2012]
- monomer (1 * 32000, SDS-PAGE); Pyrobaculum aerophilum [Sakuraba 2010]
- monomer (1 * 38452, calculated from amino acid sequence); Pyrobaculum aerophilum [Sakuraba 2010]
- monomer (1 * 83000, membrane-bound enzyme form, mainly monomeric in detergent solution); Acinetobacter calcoaceticus [Matsushita 1989c]
- monomer (1 * 87000, urea-SDS-PAGE); Pseudomonas fluorescens [Matsushita 1982a]
- monomer (functional subunit composition, domain and overall structure analysis); Escherichia coli [Yamada 2003]

Molecular weight:
- 100000 Da; Acinetobacter calcoaceticus [Ikebukuro 2007b]
- 110000 Da (equilibrium sedimentation); Acinetobacter calcoaceticus [Geiger 1986]
- 26000 Da (gel filtration); Pyrobaculum aerophilum [Sakuraba 2010]
- 32000 Da (1 * 32000, SDS-PAGE); Pyrobaculum aerophilum [Sakuraba 2010]
- 37000 Da (SDS-PAGE); Thermus thermophilus [Kim 2016]
- 38452 Da (1 * 38452, calculated from amino acid sequence); Pyrobaculum aerophilum [Sakuraba 2010]
- 38871 Da (calculated from sequence); Thermus thermophilus [Kim 2016]
- 40000 Da (determined by SDS-PAGE); Escherichia coli [Southall 2006]
- 40000 Da (dynamic light scattering); Pyrobaculum aerophilum [Sakuraba 2010]
- 48000 Da (2 * 48000, SDS-PAGE); Acinetobacter calcoaceticus [Dokter 1986]
- 50000 Da (2 * 50000); Acinetobacter calcoaceticus [Ikebukuro 2007b]
- 50000 Da (2 * 50000, SDS-PAGE); Acinetobacter calcoaceticus [Reddy 2004, Igarashi 2004b, Yu 2012]
- 50000 Da (2 * 50000, deglycosylated recombinant isozyme PQQGDH-B, SDS-PAGE); Acinetobacter calcoaceticus [Yoshida 2002]
- 50000 Da (monomer); Acinetobacter calcoaceticus [Hamamatsu 2006]
- 54000 Da (2 * 54000, SDS-PAGE); Acinetobacter calcoaceticus [Geiger 1986]
- 55000 Da (x * 55000, soluble enzyme SDS-PAGE); Acinetobacter calcoaceticus [Matsushita 1989b, Matsushita 1989c]
- 56000 Da (calculated from amino acid sequence); Sorangium cellulosum [Hofer 2011]
- 63000 Da (recombinant enzyme, SDS-PAGE); Sorangium cellulosum [Hofer 2011]
- 65000 Da (x * 65000, recombinant cytochrome c-fusion protein, SDS-PAGE); Acinetobacter calcoaceticus [Okuda 2004]
- 80000 Da (gel filtration); Thermus thermophilus [Kim 2016]
- 83000 Da (1 * 83000, membrane-bound enzyme form, mainly monomeric in detergent solution); Acinetobacter calcoaceticus [Matsushita 1989c]
- 83000 Da (x * 83000, soluble enzyme, SDS-PAGE); Acinetobacter calcoaceticus [Matsushita 1989b]
- 86000 Da (x * 86000, SDS-PAGE); Gluconacetobacter diazotrophicus [Sara-Paez 2015]
- 87000 Da; Gluconacetobacter diazotrophicus, Acinetobacter calcoaceticus [Lisdat 2020]
- 87000 Da (1 * 87000, urea-SDS-PAGE); Pseudomonas fluorescens [Matsushita 1982a]
- 87000 Da (sucrose density gradient centrifugation); Gluconobacter oxydans [Ameyama 1981]
- 87000 Da (x * 87000, SDS-PAGE); Arthrobacter globiformis [Xue 2015]
- 89000 Da (x * 89000, recombinant Strep-tagged enzyme, SDS-PAGE); Gluconobacter oxydans [Meyer 2013]
- 90000 Da (SDS-PAGE); Escherichia coli [Sashidhar 2010]
- 93000 Da (sucrose density gradient centrifugation); Pseudomonas fluorescens [Matsushita 1982a]
- 94000 Da (gel filtration); Acinetobacter calcoaceticus [Dokter 1986]

pH optimum:
- pH-dependence of native and immobilized enzyme; Acinetobacter calcoaceticus, Erwinia sp. [Laurinavicius 2003]
- 3 (reaction with potassium ferricyanide); Gluconobacter oxydans [Ameyama 1981]
- 5; Arthrobacter globiformis [Xue 2015]
- 5.5 (assay at); Pseudomonas taetrolens [Oh 2020]
- 5.5 (native m-GDH); Erwinia sp. [Laurinavicius 2003]
- 6; Gluconobacter oxydans [Meyer 2013]
- 6 (immobilized m-GDH); Erwinia sp. [Laurinavicius 2003]
- 6 (reaction with 2,6-dichlorophenol-indophenol); Acinetobacter calcoaceticus [Dokter 1986]
- 6 (reaction with phenazine methosulfate, 2,6-dichlorophenol indophenol and pyrroloquinoline quinone); Gluconobacter oxydans [Ameyama 1981]
- 6-9 (immobilized s-GDH, broad maximum); Acinetobacter calcoaceticus [Laurinavicius 2003]
- 6.5 (assay at); Escherichia coli, Pantoea ananatis [James 2003, Andreeva 2011]
- 6.5 (soluble enzyme); Acinetobacter calcoaceticus [Matsushita 1989b, Matsushita 1989c]
- 7 (D-glucose oxidation); Acinetobacter calcoaceticus [Olsthoorn 1998]
- 7 (activity assay); Acinetobacter calcoaceticus, Escherichia coli [Hamamatsu 2006, Southall 2006]
- 7 (assay at); Escherichia coli, Acinetobacter calcoaceticus [Sode 2002, Okuda 2004, Igarashi 2004a, Koh 2003, Yoshida 2003, Tanaka 2005, Yoshida 2002, Igarashi 2004b, Yu 2012, Durand 2011]
- 7 (native s-GDH); Acinetobacter calcoaceticus [Laurinavicius 2003]
- 7-7.5; Thermus thermophilus [Kim 2016]
- 7.2; Gluconacetobacter diazotrophicus [Sara-Paez 2015]
- 7.5 (the highest activity is observed with 42 mM sodium potassium phosphate buffer at pH 7.5); Sorangium cellulosum [Hofer 2011]
- 8 (the optimum pH for D-glucose oxidation at 50°C is around pH 8.0); Pyrobaculum aerophilum [Sakuraba 2010]
- 8.5 (membrane-bound enzyme); Acinetobacter calcoaceticus [Matsushita 1989b, Matsushita 1989c]
- 9 (reaction with pyrroloquinoline quinone); Acinetobacter calcoaceticus [Dokter 1986]

pH range:
- 4-6 (the enzyme relative activity decreases from optimum at pH 5.0 to approximately 51% or 36% when the pH drops to 4.0 or increases to 6.0, respectively); Arthrobacter globiformis [Xue 2015]
- 4-8 (pH 4.0: about 50% of maximal activity, pH 8.0: about 35% of maximal activity); Gluconobacter oxydans [Ameyama 1981]
- 5.5-9; Sorangium cellulosum [Hofer 2011]
- 6-9 (pH 6.0: about 50% of maximal activity, pH 9.0: about 55% of maximal activity); Thermus thermophilus [Kim 2016]
- 7.5-9.5 (pH 7.5: about 40% of maximal activity, pH 9.5: about 85% of maximal activity, membrane-bound enzyme, reaction with phenazine methosulfate, 2,6-dichlorophenol indophenol and pyrroloquinoline quinone); Acinetobacter calcoaceticus [Matsushita 1989b, Matsushita 1989c]

Temperature optimum:
- 25 °C (activity assay); Escherichia coli [Southall 2006]
- 25 °C (assay at); Escherichia coli, Acinetobacter calcoaceticus, Gluconobacter oxydans [Sode 2002, James 2003, Koh 2003, Tanaka 2005, Meyer 2013, Yu 2012]
- 30 °C (assay at); Pseudomonas taetrolens [Oh 2020]
- 37 °C; Sorangium cellulosum [Hofer 2011]
- 45 °C; Arthrobacter globiformis [Xue 2015]
- 70 °C; Thermus thermophilus [Kim 2016]
- 75 °C (above 75°C); Pyrobaculum aerophilum [Sakuraba 2010]

Temperature range:
- 15-85 °C (the enzyme reaches to the maximum activity with the increase of reaction temperature from 15 to 45 °C, and follows the sharp decline of activity to 30% at 55°C, and shows no activity at 85°C); Arthrobacter globiformis [Xue 2015]
- 25-40 °C (at 25°C the enzyme activity is reduced to 50%, whereas at 40°C the activity is only reduced to 90% compared to the activity at 37°C); Sorangium cellulosum [Hofer 2011]
- 40 °C (about 50% of maximal activity); Thermus thermophilus [Kim 2016]
- 60-80 °C (the recombinant enzyme shows more than 90% activity within the range of 60-80°C); Thermus thermophilus [Kim 2016]
- 85 °C (about 50% of maximal activity); Thermus thermophilus [Kim 2016]

pI:
- 4.6-4.7 (calculated, recombinant cytochrome c-fusion protein); Acinetobacter calcoaceticus [Okuda 2004]
- 4.6-4.7 (calculated, wild-type GDH-B); Acinetobacter calcoaceticus [Okuda 2004]
- 6 (isoelectric focusing); Gluconacetobacter diazotrophicus [Sara-Paez 2015]
- 9.5; Acinetobacter calcoaceticus [Reddy 2004]

pH stability:
- 3-11 (when heated at 70°C for 30 min, the apo- and holoenzymes do not lose activity at pHs in the ranges of 4-11 and 3-11, respectively); Pyrobaculum aerophilum [Sakuraba 2010]
- 6 (activity with phenazine methosulfate, 2,6-dichlorophenol indophenol and pyrroloquinoline quinone); Gluconobacter oxydans [Ameyama 1981]

Thermal stability:
- the C-terminal 3% region, A3 region, plays an important role in the increase of thermal stability; Escherichia coli [Yoshida 1999]
- 100 °C (the enzyme is extremely thermostable, and the activity of the pyrroloquinoline quinone-bound holoenzyme is not lost after incubation at 100 °C for 10 min, while the apoenzyme retains full activity at up to 80°C under the same conditions); Pyrobaculum aerophilum [Sakuraba 2010]
- 25-65 °C (100% activity at 25-30°C, about 90% activity at 35°C, about 80% activity at 40-45°C, about 750% activity at 50°C, about 60% activity at 55°C, after incubation at 60°C for 1 h the enzyme still has 27% of its initial activity while loosing nearly all activity after treatment at 65°C); Sorangium cellulosum [Hofer 2011]
- 35 °C (pH 6, 10 min, in absence of Ca2+, stable below, reversible inactivation above); Acinetobacter calcoaceticus [Geiger 1989]
- 40 °C (no activity after 10 min at 40°C); Gluconacetobacter diazotrophicus [Sara-Paez 2015]
- 40-50 °C (low temperature of below 40°C has the stable and highest enzyme activity after kept for 120 min. Increase of storage temperature to over 50°C inhibits the activity of above 58% after 10 min treatment, while no activity is detected after incubation for 60 min at 60 or 70°C); Arthrobacter globiformis [Xue 2015]
- 40.5 °C (10 min, 50% inactivation of recombinant mutant D354N apoenzyme); Escherichia coli [James 2003]
- 40.8 °C (10 min, 50% inactivation of recombinant wild-type apoenzyme); Escherichia coli [James 2003]
- 41 °C (10 min, 50% inactivation of recombinant mutant D354N/N355D apoenzyme); Escherichia coli [James 2003]
- 43.2 °C (10 min, 50% inactivation of recombinant mutant N355D apoenzyme); Escherichia coli [James 2003]
- 45 °C (20 min, 20% loss of activity of native enzyme, about 50% loss of activity of linked-dimeric enzyme); Escherichia coli [Sode 1999]
- 46 °C (half-life temperature of the holoenzyme); Gluconacetobacter diazotrophicus [Sara-Paez 2015]
- 48 °C (activity decreases at 48°C and above); Acinetobacter calcoaceticus [Lau 2007]
- 48.6 °C (10 min, 50% inactivation of recombinant mutant D354N/N355D holoenzyme); Escherichia coli [James 2003]
- 49 °C (10 min, 50% inactivation of recombinant mutant D354N holoenzyme); Escherichia coli [James 2003]
- 50 °C (pH 6, 10 min, in presence of Ca2+, inactivation above); Acinetobacter calcoaceticus [Geiger 1989]
- 51 °C (10 min, 50% inactivation of recombinant wild-type holoenzyme); Escherichia coli [James 2003]
- 55 °C (10 min, 50% inactivation of recombinant mutant N355D holoenzyme); Escherichia coli [James 2003]
- 55 °C (isozyme PQQGDH-B, 50% residual activity after 10 min); Acinetobacter calcoaceticus [Yoshida 2002]
- 55 °C (purified recombinant enzyme, 10 min, stable); Acinetobacter calcoaceticus [Yu 2012]
- 55 °C (recombinant tagged wild-type enzyme and mutant enzyme show about 90% remaining activity after 10 min, the nontagged wild-type enzyme shows about 40% remaining activity after 10 min); Acinetobacter calcoaceticus [Koh 2003]
- 55 °C (t1/2: 10 min for wild-type enzyme and mutant enzyme E277K, 4 min for mutant enzymes E277Q and N279H, 25 min for mutant enzyme I278F, less than 2 min for mutant enzymes E277G, E277A, E277D, E277H, E277N, E277V, D275E and D276E); Acinetobacter calcoaceticus [Igarashi 1999]
- 55 °C (thermal stability of wild-type and mutant isozymes PQQGDH-B, overview); Acinetobacter calcoaceticus [Igarashi 2004a]
- 55 °C (wild-type isozyme PQQGDH-B: half-life 9.5 min); Acinetobacter calcoaceticus [Tanaka 2005]
- 70 °C (10 min, mutant S145C retaines 90% of wild-type activity); Escherichia coli [Igarashi 2003]
- 85 °C (half-life of apoenzyme: about 25 min. Activity of the pyrroloquinoline quinone-bound holoenzyme is not lost after incubation at 85°C for 100 min); Thermus thermophilus [Kim 2016]

Stability:
- PQQ-dependent GDH immobilized on single-walled carbon nanotubes retains its enzymatic activity for glucose oxidation; Acinetobacter sp. [Ivnitski 2007]
- the membrane-bound enzyme is more stable than the soluble form; Erwinia sp. [Laurinavicius 2003]
- the soluble enzyme is less stable than the membrane-bound form; Acinetobacter calcoaceticus [Laurinavicius 2003]

Storage:
- 4°C, at pH 4.0 or 9.0, 2 days, complete loss of activity; Arthrobacter globiformis [Xue 2015]
- 4°C, at pH 6.0-7.0, 2 days, no loss of activity; Arthrobacter globiformis [Xue 2015]

Crystal structure:
- apo form of the soluble glucose dehydrogenase; Acinetobacter calcoaceticus [Oubrie 1999a]
- apo- and holoenzyme at a resolution of 1.5 A; Escherichia coli [Southall 2006]
- apoform and pyrroloquinoline quinone-bound holoenzyme, sitting drop vapor diffusion method, using 1.5 M ammonium sulfate and 0.1 M Tris/HCl buffer (pH 8.4), at 25°C; Pyrobaculum aerophilum [Sakuraba 2010]
- crystal structure analysis of enzyme in ternary complex with beta-D-glucose and PQQ; Acinetobacter calcoaceticus [Oubrie 2003]
- crystallization by microseeding; Acinetobacter calcoaceticus [Sanchez-Weatherby 2006]
- crystallization by microseeding, data set is collected at 1.8 A resolution; Streptomyces coelicolor [Sanchez-Weatherby 2006]
- crystallization by microseeding, data set is collected at 2.0 A resolution; Escherichia coli [Sanchez-Weatherby 2006]
- ternary complex of the enzyme with pyrroloquinoline quinone and methylhydrazine; Acinetobacter calcoaceticus [Dewanti 1998]

Cloning:
- expressed in Escherichia coli; Acinetobacter calcoaceticus [Lau 2007, Duine 2016]
- expressed in Escherichia coli AT15 cells; Escherichia coli [Sashidhar 2010]
- expressed in Escherichia coli BL21(DE3) cells; Serratia marcescens, Acinetobacter calcoaceticus [Ben Farhat 2013, Nakashima 2016]
- expressed in Escherichia coli BL21(DE3) Codon Plus RIL cells; Pyrobaculum aerophilum [Sakuraba 2010]
- expressed in Escherichia coli DH5alpha cells; Pseudomonas putida [An 2016]
- expressed in Escherichia coli NovaBlue (DE3) cells; Sorangium cellulosum [Hofer 2011]
- expression in Escherichia coli BL21, wild-type and mutant enzymes Y156A and Y156K; Thermus thermophilus [Kim 2016]
- expression in the periplasm of Escherichia coli strain PP2418, with and without a C-terminal tag of 3 Arg residues; Acinetobacter calcoaceticus [Koh 2003]
- expression of isozyme PQQGDH-B with and without an polyarginine tail in Escherichia coli strain PP2418, and of mutant H168Q; Acinetobacter calcoaceticus [Igarashi 2004b]
- expression of isozyme PQQGDH-B, in Pichia pastoris using the alpha-factor signal sequence of Saccharomyces cerevisiae, recombinant enzyme is secreted to the medium, optimization of enzyme production; Acinetobacter calcoaceticus [Yoshida 2002]
- expression of the apoenzyme in Escherichia coli; Acinetobacter calcoaceticus [Olsthoorn 1996]
- expression of wild-type and mutant isozyme PQQGDH-B; Acinetobacter calcoaceticus [Igarashi 2004a]
- expression of wild-type and mutant isozymes PQQGDH-B; Escherichia coli [Sode 2002]
- expression of wild-type isozyme PQQGDH-B and mutant enzymes in Escherichia coli; Acinetobacter calcoaceticus [Tanaka 2005]
- GDH1 gene is homologously expressed in Pseudomonas taetrolens or heterologously expressed in Escherichia coli. Recombinant expression of the GDH1 gene enhances intracellular lactose oxidizing activity and lactobionic acid production of Pseudomonas taetrolens in flask culture; Pseudomonas taetrolens [Oh 2020]
- gene gdhB, expression of the enzyme GDH-B as fusion protein C-terminally fused to cytochrome c domain from Comamonas testosteroni in Escherichia coli DH5alpha; Acinetobacter calcoaceticus [Okuda 2004]
- gene gdhS, expressionin Escherichia coli strain S17-1; Serratia marcescens [Fender 2012]
- gene gox0265 or mgdh, overexpression of Strep-tagged membrane-bound glucose dehydrogenase from vector pBBR1p452 in membranes of an enzyme-deficient Gluconobacter oxydans strain, that shows 9fold higher enzyme expression level and 5fold increased mGDH activity, and 3fold increased oxygen consumption rates, compared to the wild-type strain, gluconate production and analysis of whole cells, overview; Gluconobacter oxydans [Meyer 2013]
- into a His-tagged vector for expression in Escherichia coli JM109; Acinetobacter calcoaceticus [Hamamatsu 2006]
- into the pET M-11 vector for transformation of DH5alpha and BL21DE3 cells; Escherichia coli [Southall 2006]
- mutants are expressed in Escherichia coli YU423 cells; Escherichia coli [Mustafa 2008a]
- operon qqqABCDEF, gene gcd; Pantoea ananatis [Andreeva 2011]
- random peptide ligands M13-phage library display is used to expresss the enzyme in presence of peptide ligands, overview; Escherichia coli [Yoshida 2003]
- recombinant high-level production of soluble His-tagged pyrroloquinoline quinone-dependent glucose dehydrogenase in Escherichia coli strain BL21 (DE3), 6fold improvement improvement of sPQQGDH expression in MMBL medium; Acinetobacter calcoaceticus [Yu 2012]

Purification:
- DEAE-Toyopearl column chromatography and hydroxyapatite column chromatography; Escherichia coli [Mustafa 2008a]
- HiPrep 16/10 SP XL column chromatography; Pyrobaculum aerophilum [Sakuraba 2010]
- HisTrap column chromatography, gel filtration; Sorangium cellulosum [Hofer 2011]
- linked-dimeric enzyme; Escherichia coli [Sode 1999]
- mutant enzymes; Escherichia coli [Yamada 1998]
- Ni-NTA column chromatography; Escherichia coli [Sashidhar 2010]
- optimization of the purification process involving cation exchange chromatography in presence of Zn2+; Acinetobacter calcoaceticus [Koh 2003]
- partial; Acinetobacter calcoaceticus [Dokter 1987]
- QAE-Toyopearl column chromatography, CM-Toyopearl column chromatography, and Sephacryl S-200 gel filtration; Gluconacetobacter diazotrophicus [Sara-Paez 2015]
- recombinant cytochrome c fusion protein from Escherichia coli; Acinetobacter calcoaceticus [Okuda 2004]
- recombinant isozyme PQQGDH-B from Pichia pastoris culture medium, optimization of down-stream processing; Acinetobacter calcoaceticus [Yoshida 2002]
- recombinant soluble His-tagged enzyme 11.3fold from Escherichia coli strain BL21 (DE3)by nickel affinity chromatography; Acinetobacter calcoaceticus [Yu 2012]
- recombinant Strep-tagged membrane-bound glucose dehydrogenase from from membranes of the expressing Gluconobacter oxydans strain by streptactin affinity chromatography to homogeneity; Gluconobacter oxydans [Meyer 2013]
- soluble enzyme and membrane-bound enzyme; Acinetobacter calcoaceticus [Matsushita 1989b]
- Talon column chromatography; Acinetobacter calcoaceticus [Nakashima 2016]
- the enzyme is purified (not further specified). The enzyme stock solution has an activity of 64 U/ml and a concentration of 20 mg protein/ml. For the GDH immobilization, 2 ml of the enzyme stock solution in the 0.05 M phosphate buffer (pH 6) are applied onto the active area of the Prussian Blue-modified graphite electrode. After air-drying the electrode is incubated for 10 min in glutaraldehyde vapor 25% solution, and then kept in refrigerator; Erwinia sp. [Laurinavicius 2008]
- Triton X-114 phase precipitation, acetone precipitation, polyethylene glcyol 6000 precipitation, ethanol precipitation, and hydroxylapatite column chromatography; Arthrobacter globiformis [Xue 2015]
- using a His Microspin purification module; Acinetobacter calcoaceticus [Hamamatsu 2006]
- using a Ni-NTA column, the hexahistidine tag is removed by cleavage with tobacco edge virus protease, cleaved protein is purified by gel filtration; Escherichia coli [Southall 2006]
- using two column chromatographies of DEAE-Toyopearl and ceramic hydroxyapatite; Escherichia coli [Mustafa 2008a]
- wild-type and mutant enzyme H262Y; Escherichia coli [Cozier 1999]

References:
[Geiger 1986] Geiger, O.; Goerisch, H. Crystalline quinoprotein glucose dehydrogenase from Acinetobacter calcoaceticus (1986), Biochemistry, 25, 6043-6048.
[Dokter 1986] Dokter, P.; Frank, J.; Duine, J.A. Purification and characterization of quinoprotein glucose dehydrogenase from Acinetobacter calcoaceticus L.M.D. 79.41 (1986), Biochem. J., 239, 163-167.
[Dokter 1987] Dokter, P.; Pronk, J.T.; van Schie, B.J.; van Dijken, J.P.; Duine, J.A. The in vivo and in vitro substrate specificity of quinoprotein glucose dehydrogenase of Acinetobacter calcoaceticus LMD79.41 (1987), FEMS Microbiol. Lett., 43, 195-200.
[Matsushita 1989b] Matsushita, K.; Shinagawa, E.; Adachi, O.; Ameyama, M. Quinoprotein D-glucose dehydrogenase of the Acinetobacter calcoaceticus respiratory chain: membrane-bound and soluble forms are different molecular species (1989), Biochemistry, 28, 6276-6280.
[Geiger 1989] Geiger, O.; Goerisch, H. Reversible thermal inactivation of the quinoprotein glucose dehydrogenase from Acinetobacter calcoaceticus (1989), Biochem. J., 261, 415-421.
[Matsushita 1989c] Matsushita, K.; Shinagawa, E.; Adachi, O.; Ameyama, M. Quinoprotein D-glucose dehydrogenase in Acinetobacetr calcoaceticus LMD 79.41: purification and characterization of the membrane-bound enzyme distinct from the soluble enzyme (1989), Antonie van Leeuwenhoek, 56, 63-72.
[Matsushita 1982a] Matsushita, K.; Ameyama, M. D-Glucose dehydrogenase from Pseudomonas fluorescens, membrane-bound (1982), Methods Enzymol., 89, 149-154.
[Ameyama 1981] Ameyama, M.; Shinagawa, E.; Matsushita, K.; Adachi, O. L-Glucose dehydrogenase of Gluconobacter suboxydans: solubilization, purification and characterization (1981), Agric. Biol. Chem., 45, 851-861.
[Oubrie 1999a] Oubrie, A.; Rozeboom, H.J.; Kalk, K.H.; Duine, J.A.; Dijkstra, B.W. The 1.7 A crystal structure of the apo form of the soluble quinoprotein glucose dehydrogenase from Acinetobacter calcoaceticus reveals a novel internal conserved sequence repeat (1999), J. Mol. Biol., 289, 319-333.
[Yoshida 1999] Yoshida, H.; Kojima, K.; Witarto, A.B.; Sode, K. Engineering a chimeric pyrroloquinoline quinone glucose dehydrogenase: improvement of EDTA tolerance, thermal stability and substrate specificity (1999), Protein Eng., 12, 63-70.
[Olsthoorn 1998] Olsthoorn, A.J.; Duine, J.A. On the mechanism and specificity of soluble, quinoprotein glucose dehydrogenase in the oxidation of aldose sugars (1998), Biochemistry, 37, 13854-13861.
[Yamada 1998] Yamada, M.; Inbe, H.; Tanaka, M.; Sumi, K.; Matsushita, K.; Adachi, O. Mutant isolation of the Escherichia coli quinoprotein glucose dehydrogenase and analysis of crucial residues Asp-730 and His-775 for its function (1998), J. Biol. Chem., 273, 22021-22027.
[Sode 1999] Sode, K.; Shirahane, M.; Yoshida, H. Construction and characterization of a linked-dimeric pyrroloquinoline quinone glucose dehydrogenase (1999), Biotechnol. Lett., 21, 707-710.
[Cozier 1999] Cozier, G.E.; Salleh, R.A.; Anthony, C. Characterization of the membrane quinoprotein glucose dehydrogenase from Escherichia coli and characterization of a site-directed mutant in which histidine-262 has been changed to tyrosine (1999), Biochem. J., 340, 639-647.
[Igarashi 1999] Igarashi, S.; Ohtera, T.; Yoshida, H.; Witarto, A.B.; Sode, K. Construction and characterization of mutant water-soluble PQQ glucose dehydrogenases with altered K(m) values--site-directed mutagenesis studies on the putative active site (1999), Biochem. Biophys. Res. Commun., 264, 820-824.
[Olsthoorn 1996] Olsthoorn, A.J.J.; Duine, J.A. Production, characterization, and reconstitution of recombinant quinoprotein glucose dehydrogenase (soluble type; EC 1.1.99.17) apoenzyme of Acinetobacter calcoaceticus (1996), Arch. Biochem. Biophys., 336, 42-48.
[Dewanti 1998] Dewanti, A.R.; Duine, J.A. Reconstitution of membrane.integrated quinoprotein glucose dehydrogenase apoenzyme with PQQ and the holoenzyme‘s mechanism of action (1998), Biochemistry, 37, 6810-6818.
[Sode 2002] Sode, K.; Igarashi, S.; Morimoto, A.; Yoshida, H. Construction of engineered water-soluble PQQ glucose dehydrogenase with improved substrate specificity (2002), Biocatal. Biotransform., 20, 405-412.
[Okuda 2004] Okuda, J.; Sode, K. PQQ glucose dehydrogenase with novel electron transfer ability (2004), Biochem. Biophys. Res. Commun., 314, 793-797.
[Oubrie 2003] Oubrie, A. Structure and mechanism of soluble glucose dehydrogenase and other PQQ-dependent enzymes (2003), Biochim. Biophys. Acta, 1647, 143-151.
[Yamada 2003] Yamada, M.; Elias, M.D.; Matsushita, K.; Migita, C.T.; Adachi, O. Escherichia coli PQQ-containing quinoprotein glucose dehydrogenase: its structure comparison with other quinoproteins (2003), Biochim. Biophys. Acta, 1647, 185-192.
[James 2003] James, P.L.; Anthony, C. The metal ion in the active site of the membrane glucose dehydrogenase of Escherichia coli (2003), Biochim. Biophys. Acta, 1647, 200-205.
[Laurinavicius 2003] Laurinavicius, V.; Razumiene, J.; Kurtinaitiene, B.; Gureviciene, V.; Marcinkeviciene, L.; Bachmatova, I. Comparative characterization of soluble and membrane-bound PQQ-glucose dehydrogenases (2003), Biologia (Bratisl. ), 2, 31-34.
[Igarashi 2004a] Igarashi, S.; Hirokawa, T.; Sode, K. Engineering PQQ glucose dehydrogenase with improved substrate specificity. Site-directed mutagenesis studies on the active center of PQQ glucose dehydrogenase (2004), Biomol. Eng., 21, 81-89.
[Koh 2003] Koh, H.; Igarashi, S.; Sode, K. Surface charge engineering of PQQ glucose dehydrogenase for downstream processing (2003), Biotechnol. Lett., 25, 1695-1701.
[Yoshida 2003] Yoshida, H.; Yagi, Y.; Ikebukuro, K.; Sode, K. Improved substrate specificity of water-soluble pyrroloquinoline quinone glucose dehydrogenase by a peptide ligand (2003), Biotechnol. Lett., 25, 301-305.
[Tanaka 2005] Tanaka, S.; Igarashi, S.; Ferri, S.; Sode, K. Increasing stability of water-soluble PQQ glucose dehydrogenase by increasing hydrophobic interaction at dimeric interface (2005), BMC Biochem., 6, 1.
[Yoshida 2002] Yoshida, H.; Araki, N.; Tomisaka, A.; Sode, K. Secretion of water soluble pyrroloquinoline quinone glucose dehydrogenase by recombinant Pichia pastoris (2002), Enzyme Microb. Technol., 30, 312-318.
[Reddy 2004] Reddy, S.Y.; Bruice, T.C. Mechanism of glucose oxidation by quinoprotein soluble glucose dehydrogenase: insights from molecular dynamics studies (2004), J. Am. Chem. Soc., 126, 2431-2438.
[Igarashi 2004b] Igarashi, S.; Sode, K. Construction and characterization of heterodimeric soluble quinoprotein glucose dehydrogenase (2004), J. Biochem. Biophys. Methods, 61, 331-338.
[Igarashi 2003] Igarashi, S.; Sode, K. Stabilization of quaternary structure of water-soluble quinoprotein glucose dehydrogenase (2003), Mol. Biotechnol., 24, 97-104.
[Sanchez-Weatherby 2006] Sanchez-Weatherby, J.; Southall, S.; Oubrie, A. Crystallization of quinoprotein glucose dehydrogenase variants and homologues by microseeding (2006), Acta Crystallogr. Sect. F, 62, 518-521.
[Hamamatsu 2006] Hamamatsu, N.; Suzumura, A.; Nomiya, Y.; Sato, M.; Aita, T.; Nakajima, M.; Husimi, Y.; Shibanaka, Y. Modified substrate specificity of pyrroloquinoline quinone glucose dehydrogenase by biased mutation assembling with optimized amino acid substitution (2006), Appl. Microbiol. Biotechnol., 73, 607-617.
[Southall 2006] Southall, S.M.; Doel, J.J.; Richardson, D.J.; Oubrie, A. Soluble aldose sugar dehydrogenase from Escherichia coli: a highly exposed active site conferring broad substrate specificity (2006), J. Biol. Chem., 281, 30650-30659.
[Lau 2007] Lau, C.; Borgmann, S.; Maciejewska, M.; Ngounou, B.; Gruendler, P.; Schuhmann, W. Improved specificity of reagentless amperometric PQQ-sGDH glucose biosensors by using indirectly heated electrodes (2007), Biosens. Bioelectron., 22, 3014-3020.
[Ivnitski 2007] Ivnitski, D.; Atanassov, P.; Apblett, C. Direct bioelectrocatalysis of PQQ-dependent glucose dehydrogenase (2007), Electroanalysis, 19, 1562-1568.
[Mustafa 2008a] Mustafa, G.; Ishikawa, Y.; Kobayashi, K.; Migita, C.T.; Elias, M.; Nakamura, S.; Tagawa, S.; Yamada, M. Amino acid residues interacting both with the bound quinone and coenzyme, pyrroloquinoline quinone, in Escherichia coli membrane-bound glucose dehydrogenase (2008), J. Biol. Chem., 283, 22215-22221.
[Ikebukuro 2007b] Ikebukuro, K.; Takase, M.; Sode, K. Selection of DNA aptamers that inhibit enzymatic activity of PQQGDH and its application (2007), Nucleic Acids Symp. Ser., 51, 403-404.
[Laurinavicius 2008] Laurinavicius, V.; Kurtinaitiene, B.; Stankeviciute, R. Behavior of PQQ glucose dehydrogenase on Prussian blue-modified carbon electrode (2008), Electroanalysis, 20, 1391-1395.
[Sakuraba 2010] Sakuraba, H.; Yokono, K.; Yoneda, K.; Watanabe, A.; Asada, Y.; Satomura, T.; Yabutani, T.; Motonaka, J.; Ohshima, T. Catalytic properties and crystal structure of quinoprotein aldose sugar dehydrogenase from hyperthermophilic archaeon Pyrobaculum aerophilum (2010), Arch. Biochem. Biophys., 502, 81-88.
[Sashidhar 2010] Sashidhar, B.; Inampudi, K.K.; Guruprasad, L.; Kondreddy, A.; Gopinath, K.; Podile, A.R. Highly conserved Asp-204 and Gly-776 are important for activity of the quinoprotein glucose dehydrogenase of Escherichia coli and for mineral phosphate solubilization (2010), J. Mol. Microbiol. Biotechnol., 18, 109-119.
[Hofer 2011] Hofer, M.; Boensch, K.; Greiner-Stoeffele, T.; Ballschmiter, M. Characterization and engineering of a novel pyrroloquinoline quinone dependent glucose dehydrogenase from Sorangium cellulosum So ce56 (2011), Mol. Biotechnol., 47, 253-261.
[Fender 2012] Fender, J.E.; Bender, C.M.; Stella, N.A.; Lahr, R.M.; Kalivoda, E.J.; Shanks, R.M. Serratia marcescens quinoprotein glucose dehydrogenase activity mediates medium acidification and inhibition of prodigiosin production by glucose (2012), Appl. Environ. Microbiol., 78, 6225-6235.
[Meyer 2013] Meyer, M.; Schweiger, P.; Deppenmeier, U. Effects of membrane-bound glucose dehydrogenase overproduction on the respiratory chain of Gluconobacter oxydans (2013), Appl. Microbiol. Biotechnol., 97, 3457-3466.
[Yu 2012] Yu, Y.; Wei, P.; Zhu, X.; Huang, L.; Cai, J.; Xu, Z. High-level production of soluble pyrroloquinoline quinone-dependent glucose dehydrogenase in Escherichia coli (2012), Eng. Life Sci., 12, 574-582.
[Andreeva 2011] Andreeva, I.G.; Golubeva, L.I.; Kuvaeva, T.M.; Gak, E.R.; Katashkina, J.I.; Mashko, S.V. Identification of Pantoea ananatis gene encoding membrane pyrroloquinoline quinone (PQQ)-dependent glucose dehydrogenase and pqqABCDEF operon essential for PQQ biosynthesis (2011), FEMS Microbiol. Lett., 318, 55-60.
[Durand 2011] Durand, F.; Limoges, B.; Mano, N.; Mavre, F.; Miranda-Castro, R.; Saveant, J.M. Effect of substrate inhibition and cooperativity on the electrochemical responses of glucose dehydrogenase. Kinetic characterization of wild and mutant types (2011), J. Am. Chem. Soc., 133, 12801-12809.
[Ben Farhat 2013] Ben Farhat, M.; Fourati, A.; Chouayekh, H. Coexpression of the pyrroloquinoline quinone and glucose dehydrogenase genes from Serratia marcescens CTM 50650 conferred high mineral phosphate-solubilizing ability to Escherichia coli (2013), Appl. Biochem. Biotechnol., 170, 1738-1750.
[An 2016] An, R.; Moe, L.A. Regulation of pyrroloquinoline quinone-dependent glucose dehydrogenase activity in the model rhizosphere-dwelling bacterium Pseudomonas putida KT2440 (2016), Appl. Environ. Microbiol., 82, 4955-4964.
[Duine 2016] Duine, J.A.; Strampraad, M.J.; Hagen, W.R.; de Vries, S. The cooperativity effect in the reaction of soluble quinoprotein (PQQ-containing) glucose dehydrogenase is not due to subunit interaction but to substrate-assisted catalysis (2016), FEBS J., 283, 3604-3612.
[Nakashima 2016] Nakashima, Y.; Mizoshita, N.; Tanaka, H.; Nakaoki, Y. Amphiphilic polymer mediators promoting electron transfer on bioanodes with PQQ-dependent glucose dehydrogenase (2016), Langmuir, 32, 12986-12994.
[Xue 2015] Xue, Q.; Wei, Z.; Sun, W.; Cui, F.; Yu, S.; Zhou, Q.; Liu, J. 2-Keto-D-gluconate-yielding membrane-bound D-glucose dehydrogenase from Arthrobacter globiformis C224: purification and characterization (2015), Molecules, 20, 846-862.
[Sara-Paez 2015] Sara-Paez, M.; Contreras-Zentella, M.; Gomez-Manzo, S.; Gonzalez-Valdez, A.A.; Gasca-Licea, R.; Mendoza-Hernandez, G.; Escamilla, J.E.; Reyes-Vivas, H. Purification and characterization of the membrane-bound quinoprotein glucose dehydrogenase of Gluconacetobacter diazotrophicus PAL 5 (2015), Protein J., 34, 48-59.
[Kim 2016] Kim, H.; Wang, J.; Lee, J.; Park, A.; Park, H.; Jeon, S. Biochemical and structural characterization of quinoprotein aldose sugar dehydrogenase from Thermus thermophilus HJ6 Mutational analysis of Tyr156 in the substrate-binding site (2016), Arch. Biochem. Biophys., 608, 20-26 .
[Lisdat 2020] Lisdat, F. PQQ-GDH - Structure, function and application in bioelectrochemistry (2020), Bioelectrochemistry, 134, 107496 .
[Oh 2020] Oh, Y.R.; Jang, Y.A.; Lee, S.S.; Kim, J.H.; Hong, S.H.; Han, J.J.; Eom, G.T. Enhancement of lactobionic acid productivity by homologous expression of quinoprotein glucose dehydrogenase in Pseudomonas taetrolens (2020), J. Agric. Food Chem., 68, 12336-12344 .